Pathway: pentose phosphate pathway
Organism: Chlamydia felis (strain Fe/C-56) (Chlamydophila felis)

Class: Carbohydrate degradation

Sub-pathway: D-ribose 5-phosphate from D-ribulose 5-phosphate (non-oxidative stage)
Step 1 of 1: Ribose-5-phosphate isomerase A, gene rpiA (CF0371), UniProt Q254Z5, EC 5.3.1.6
  aldehydo-D-ribose 5-phosphate = D-ribulose 5-phosphate [RHEA:14657]
  Evidence for the pathway: by sequence model

Sub-pathway: D-glyceraldehyde 3-phosphate and beta-D-fructose 6-phosphate from D-ribose 5-phosphate and D-xylulose 5-phosphate (non-oxidative stage)
Step 2 of 3: Transaldolase, gene tal (CF0322), UniProt Q255E4, EC 2.2.1.2
  D-sedoheptulose 7-phosphate + D-glyceraldehyde 3-phosphate = D-erythrose 4-phosphate + beta-D-fructose 6-phosphate [RHEA:17053]
  Location: Cytoplasm
  Evidence for the pathway: by sequence model
